Incomplete TCA cycle allowing conversion of acetyl-CoA to cellular intermediates
Acetogenesis and the Wood-Ljungdahl Pathway of CO2 Fixation. Stephen W. Ragsdale, et al. Biochim Biophys Acta. ;1784(12):1873-1898. PMC2646786, F17

Incomplete TCA cycle allowing conversion of acetyl-CoA to cellular intermediates. Dashed arrows represent enzymes that not identified in the M. thermoacetica genome. From [].

Candidate Homo sapiens genes, from OCR of the figure and alias matching: FH
